Text mining of the figure suggests these Homo sapiens genes: CASP5, CASP4, CASP7, CASP3, CASP10, APAF1, CASP6, CASP9, CASP2, CASP1, CASP12, CASP14, CASP8

Caption: Schematic representation of the two major transduction pathways of apoptotic signalling. The first one, called the extrinsic pathway, is activated by the binding of ligands to membrane-bound death receptors of the TNFR family. The second pathway, called the intrinsic pathway, involves a plethora of signals that converge on the mitochondria via the pro- and the anti- apoptotic members of the Bcl2 family. The extrinsic pathway links into the intrinsic pathway via a pro- apoptotic Bcl2-family protein, Bid.
Paper: Pertinence of apoptosis markers for the improvement of in vitro fertilization (IVF). Delphine Haouzi, et al. Curr Med Chem. ;16(15):1905-1916. PMC2861801, F2
Pathway figure: The two major transduction pathways of apoptotic signalling
